BfrR - Chloroflexia
Chloroflexia, RegPrecise 3

Biological process: Fructooligosaccharides utilization
Regulator family: LacI
Regulator type: Transcription factor
Regulation mode: repressor
Genomes: Chloroflexus aggregans DSM 9485 (5 genes); Chloroflexus sp. Y-400-fl (5 genes)
Most common sites: GTCAATGGACGACCAATCTC, GTCAATGAACGACCAATCTC

Regulated gene orthologs, most conserved first:
- bfrR (Predicted transcriptional regulator for fructooligosaccharides utilization, LacI family): 2 of 2 genomes (Cagg_3715, Chy400_2954)
- bfrE (Fructooligosaccharides ABC transporter, substrate-binding protein): 2 of 2 genomes (Cagg_3716, Chy400_2953)
- bfrF (Fructooligosaccharides ABC transporter, permease protein 1): 2 of 2 genomes (Cagg_3717, Chy400_2952)
- bfrG (Fructooligosaccharides ABC transporter, permease protein 2): 2 of 2 genomes (Cagg_3718, Chy400_2951)
- bfrA (Beta-fructosidases (EC 3.2.1.26)): 2 of 2 genomes (Cagg_3719, Chy400_2950)
